Reactions with no subsystem in Homo sapiens
Subsystem of Bordbar2011_TissueSpecific-Myocyte_MetablicNetwork (BioModels MODEL1111070002), a genome-scale metabolic model of Homo sapiens. It holds 36 reactions and 9 genes.

reaction | equation | compartment | EC | gene rule | PMID
Biomass_Hsa_Hep_26GAM: Biomass Demand, Human Hepatocyte (biosynthesis GAM) | 8e-06 1,2-Diacylglycerol, human hepatocyte + 0.5441 L-Alanine + 0.2995 L-Arginine + 0.2838 L-Asparagine + 0.3023 L-Aspartate + 26.4397 ATP + 1.6e-05 Cholesterol ester, hepatocyte + 0.03078 Cholesterol + 1e-06 cardiolipin, hepatocyte + 0.03444 CTP + 0.1332 L-Cysteine + 0.008488 dATP + 0.005659 dCTP + 0.005659 dGTP + 0.008488 dTTP + 8.5e-05 Average fatty acid, human hepatocyte + 0.3586 L-Glutamine + 0.3832 L-Glutamate + 0.6217 Glycine + 0.9399 Glycogen C6H10O5 + 0.03903 GTP + 20.3289 H2O + 0.1327 L-Histidine + 0.2778 L-Isoleucine + 0.5186 L-Leucine + 0.4557 L-Lysine + 0.1031 L-Methionine + 2.1e-05 Phosphatidate, Hepatocyte + 3e-05 Phosphatidylcholine, human hepatocyte + 2.8e-05 Phosphatidylethanolamine, human hepatocyte + 0.1863 L-Phenylalanine + 6e-06 phosphatidyl-1D-myo-inositol, human hepatocyte + 0.2967 L-Proline + 9e-06 Phosphatidylserine, human hepatocyte + 0.3292 L-Serine + 6e-06 Sphingomyelin, hepatocyte + 0.3292 L-Threonine + 2.1e-05 triglyceride, hepatocyte + 0.03431 L-Tryptophan + 0.1352 L-Tyrosine + 0.02067 UTP + 0.3649 L-Valine → 26.4191 ADP + 26.4191 H+ + 26.4191 Phosphate + 0.1431 Diphosphate | cytoplasm | - | - | -
Biomass_Hsa_Myc_35GAM: Biomass Demand, Human Myocyte (biosynthetic GAM) | 0.683 L-Alanine + 0.3415 L-Arginine + 0.4326 L-Asparagine + 0.4326 L-Aspartate + 34.8281 ATP + 3e-06 Cholesterol ester, myocyte + 0.003572 Cholesterol + 1e-06 cardiolipin, myocyte + 0.0157 CTP + 0.1606 L-Cysteine + 0.00524 dATP + 0.003958 dCTP + 0.00405 dGTP + 0.005351 dTTP + 0.5379 L-Glutamine + 0.5379 L-Glutamate + 0.7627 Glycine + 0.14703 Glycogen C6H10O5 + 0.01596 GTP + 26.7763 H2O + 0.1935 L-Histidine + 0.3358 L-Isoleucine + 0.6603 L-Leucine + 0.6375 L-Lysine + 0.1423 L-Methionine + 7e-06 phosphatidylcholine, human myocyte + 4e-06 phosphatidylethanolamine, human myocyte + 0.2561 L-Phenylalanine + 1e-06 phosphatidyl-1D-myo-inositol, human myocyte + 0.4155 L-Proline + 1e-06 Phosphatidylserine, human myocyte + 0.3984 L-Serine + 1e-06 Sphingomyeline, human myocyte + 0.4269 L-Threonine + 6.9e-05 Triglyceride, Human Myocyte + 0.043 L-Tryptophan + 0.1651 L-Tyrosine + 0.009982 UTP + 0.4781 L-Valine → 34.8178 ADP + 34.8178 H+ + 34.8178 Phosphate + 0.0705 Diphosphate | cytoplasm | - | - | -
EX_3hbut_R_bl: (R)-3-Hydroxybutanoate exchange | (R)-3-Hydroxybutanoate [blood] → 3hbut_R [extrasystem] | several | - | - | -
EX_3hmp_bl: (S)-3-hydroxyisobutyrate exchange | (S)-3-hydroxyisobutyrate [blood] → 3-Hydroxy-2-methylpropanoate [extrasystem] | several | - | - | -
EX_chol_bl: Choline exchange | Choline [blood] ⇌ Choline C5H14NO [extrasystem] | several | - | - | -
EX_cholse_Hsa_Hep_bl: Cholesterol ester, hepatocyte exchange | Cholesterol ester, hepatocyte [blood] → cholse_Hsa_Hep [extrasystem] | several | - | - | -
EX_chsterol_bl: Cholesterol exchange | Cholesterol [blood] → Chsterol c [extrasystem] | several | - | - | -
EX_creat_bl: Creatine exchange | Creatine [blood] → Creatine cytosol [extrasystem] | several | - | - | -
EX_dcshea3_bl: docosahexaenoate (C22:6, n-3) exchange | docosahexaenoate (C22:6, n-3) [blood] → dcshea3 [extrasystem] | several | - | - | -
EX_dcspea3_bl: docosapentaenoate (C22:5, n-3) exchange | docosapentaenoate (C22:5, n-3) [blood] → dcspea3 [extrasystem] | several | - | - | -
EX_dcspea6_bl: docosapentaenoate (C22:5, n-6) exchange | docosapentaenoate (C22:5, n-6) [blood] → dcspea6 [extrasystem] | several | - | - | -
EX_ddca_bl: dodecanoate (C12:0) exchange | dodecanoate (C12:0) [blood] → Dodecanoate (n-C12:0) [extrasystem] | several | - | - | -
EX_ecsa_bl: Eicosanoate (n-C20:0) exchange | Eicosanoate (n-C20:0) [blood] → ecsa [extrasystem] | several | - | - | -
EX_ecsea9_bl: eicosenoate (C20:1, n-9) exchange | eicosenoate (C20:1, n-9) [blood] → ecsea9 [extrasystem] | several | - | - | -
EX_ecspea3_bl: eicosapentaenoate (C20:5, n-3) exchange | eicosapentaenoate (C20:5, n-3) [blood] → ecspea3 [extrasystem] | several | - | - | -
EX_ecstea6_bl: eicosatrienoate (C20:3, n-6) exchange | eicosatrienoate (C20:3, n-6) [blood] → ecstea6 [extrasystem] | several | - | - | -
EX_ecstea9_bl: eicosatrienoate (C20:3,n-9) exchange | eicosatrienoate (C20:3,n-9) [blood] → ecstea9 [extrasystem] | several | - | - | -
EX_ecsttea3_bl: eicosatetraenoate (C20:4, n-3) exchange | eicosatetraenoate (C20:4, n-3) [blood] → ecsttea3 [extrasystem] | several | - | - | -
EX_ecsttea6_bl: eicosatetraenoate (C20:4, n-6) exchange | eicosatetraenoate (C20:4, n-6) [blood] → ecsttea6 [extrasystem] | several | - | - | -
EX_hdca_bl: hexadecanoate (n-C16:0) exchange | hexadecanoate (n-C16:0) [blood] → Hexadecanoate (n-C16:0) [extrasystem] | several | - | - | -
EX_hdcea7_bl: hexadecenoate (C16:1, n-7) exchange | hexadecenoate (C16:1, n-7) [blood] → hdcea7 [extrasystem] | several | - | - | -
EX_hpdca_bl: heptadecanoate (C17:0) exchange | heptadecanoate (C17:0) [blood] → Heptadecanoate C170 C17H33O2 [extrasystem] | several | - | - | -
EX_ocdca_bl: octadecanoate (n-C18:0) exchange | octadecanoate (n-C18:0) [blood] → Octadecanoate (n-C18:0) [extrasystem] | several | - | - | -
EX_ocdcea9_bl: octadecenoate (C18:1, n-9) exchange | octadecenoate (C18:1, n-9) [blood] → ocdcea9 [extrasystem] | several | - | - | -
EX_ocdctra3_bl: octadecatrienoate (C18:3, n-3) exchange | ocdctra3 [extrasystem] → octadecatrienoate (C18:3, n-3) [blood] | several | - | - | -
EX_ocdctra6_bl: octadecatrienoate (C18:3, n-6) exchange | octadecatrienoate (C18:3, n-6) [blood] → ocdctra6 [extrasystem] | several | - | - | -
EX_ocddea6_bl: octadecadienoate (C18:2, n-6) exchange | ocddea6 [extrasystem] → octadecadienoate (C18:2, n-6) [blood] | several | - | - | -
EX_ocsttea6_bl: ocosatetraenoate (C22:4, n-6) exchange | ocosatetraenoate (C22:4, n-6) [blood] → ocsttea6 [extrasystem] | several | - | - | -
EX_orn_L_bl: Ornithine exchange | L-Ornithine [blood] → L Ornithine C5H13N2O2 [extrasystem] | several | - | - | -
EX_pheme_bl: Protoheme exchange | Protoheme [blood] → Protoheme C34H30FeN4O4 [extrasystem] | several | - | - | -
EX_pnto_R_bl: (R)-Pantothenate exchange | (R)-Pantothenate [blood] → pnto_R [extrasystem] | several | - | - | -
EX_ptdca_bl: pentadecanoate (C15:0) exchange | pentadecanoate (C15:0) [blood] → Pentadecanoate C150 C15H29O2 [extrasystem] | several | - | - | -
EX_ttdca_bl: tetradecanoate (C14:0) exchange | tetradecanoate (C14:0) [blood] → Tetradecanoate (n-C14:0) [extrasystem] | several | - | - | -
EX_ttdcea7_bl: tetradecenoate (C14:1, n-7) exchange | tetradecenoate (C14:1, n-7) [blood] → ttdcea7 [extrasystem] | several | - | - | -
EX_urea_bl: Urea exchange | Urea [blood] → Urea CH4N2O [extrasystem] | several | - | - | -
ACt6bl: acetate transport in/out via proton symport | Acetate [blood] + H+ [blood] ⇌ Acetate [cytoplasm] + H+ [cytoplasm] | several | - | NM_013356.1 or NM_003051.3 or NM_004696.1 or NM_004731.3 or NM_001042422.1 or NM_001042423.1 or NM_004207.1 or NM_004695.2 or NM_004694.2 | -